Regulon: ydaO-yuaA regulon
Species: Cyanothece sp. PCC 8801
Database: RegPrecise 3
Biological process: Cell wall metabolism; Osmotic stress response
Regulator family: RF00379
Regulog: ydaO-yuaA - Cyanobacteria
Regulator type: RNA regulatory element
Size: 3 genes in 1 operons
Method: comparative genomics reconstruction; positions are relative to the first gene's start codon

Regulated operons:
- tauC-tauA-tauB. Element: GAGTAAGTCAGCTTA... at -268 (score 70.4). Genes: tauC (PCC8801_3675): ABC-type nitrate/sulfonate/bicarbonate transport system, permease component; tauA (PCC8801_3676): ABC-type nitrate/sulfonate/bicarbonate transport system, substrate-binding protein; tauB (PCC8801_3677): ABC-type nitrate/sulfonate/bicarbonate transport system, ATP-binding protein.
